Left side:
- (10Z,13Z,16Z,19Z,22Z,25Z)-octacosahexaenoyl-CoA [(10Z,13Z,16Z,19Z,22Z,25Z)-octacosahexaenoyl-CoA(4−)]: CHEBI:74312; formula C49H74N7O17P3S, charge -4; SMILES CC/C=C\C/C=C\C/C=C\C/C=C\C/C=C\C/C=C\CCCCCCCCC(=O)SCCNC(=O)CCNC(=O)[C@H](O)C(C)(C)COP(=O)([O-])OP(=O)([O-])OC[C@H]1O[C@@H](n2cnc3c(N)ncnc32)[C@H](O)[C@@H]1OP(=O)([O-])[O-]
- malonyl-CoA [malonyl-CoA(5−)]: CHEBI:57384; formula C24H33N7O19P3S, charge -5; SMILES CC(C)(COP(=O)([O-])OP(=O)([O-])OC[C@H]1O[C@@H](n2cnc3c(N)ncnc32)[C@H](O)[C@@H]1OP(=O)([O-])[O-])[C@@H](O)C(=O)NCCC(=O)NCCSC(=O)CC(=O)[O-]
- H(+) [hydron]: CHEBI:15378; formula H, charge 1; SMILES [H+]
Right side:
- 3-oxo-(12Z,15Z,18Z,21Z,24Z,27Z)-triacontahexaenoyl-CoA [(12Z,15Z,18Z,21Z,24Z,27Z)-3-oxotriacontahexaenoyl-CoA(4−)]: CHEBI:74313; formula C51H76N7O18P3S, charge -4; SMILES CC/C=C\C/C=C\C/C=C\C/C=C\C/C=C\C/C=C\CCCCCCCCC(=O)CC(=O)SCCNC(=O)CCNC(=O)[C@H](O)C(C)(C)COP(=O)([O-])OP(=O)([O-])OC[C@H]1O[C@@H](n2cnc3c(N)ncnc32)[C@H](O)[C@@H]1OP(=O)([O-])[O-]
- CO2 [carbon dioxide]: CHEBI:16526; formula CO2, charge 0; SMILES O=C=O
- CoA [coenzyme A(4−)]: CHEBI:57287; formula C21H32N7O16P3S, charge -4; SMILES CC(C)(COP(=O)([O-])OP(=O)([O-])OC[C@H]1O[C@@H](n2cnc3c(N)ncnc32)[C@H](O)[C@@H]1OP(=O)([O-])[O-])[C@@H](O)C(=O)NCCC(=O)NCCS
Reaction SMILES (left to right): CC/C=C\C/C=C\C/C=C\C/C=C\C/C=C\C/C=C\CCCCCCCCC(=O)SCCNC(=O)CCNC(=O)[C@H](O)C(C)(C)COP(=O)([O-])OP(=O)([O-])OC[C@H]1O[C@@H](N2C=NC3=C2N=CN=C3N)[C@H](O)[C@@H]1OP(=O)([O-])[O-].CC(C)(COP(=O)([O-])OP(=O)([O-])OC[C@H]1O[C@@H](N2C=NC3=C2N=CN=C3N)[C@H](O)[C@@H]1OP(=O)([O-])[O-])[C@@H](O)C(=O)NCCC(=O)NCCSC(=O)CC(=O)[O-].[H+]>>CC/C=C\C/C=C\C/C=C\C/C=C\C/C=C\C/C=C\CCCCCCCCC(=O)CC(=O)SCCNC(=O)CCNC(=O)[C@H](O)C(C)(C)COP(=O)([O-])OP(=O)([O-])OC[C@H]1O[C@@H](N2C=NC3=C2N=CN=C3N)[C@H](O)[C@@H]1OP(=O)([O-])[O-].O=C=O.CC(C)(COP(=O)([O-])OP(=O)([O-])OC[C@H]1O[C@@H](N2C=NC3=C2N=CN=C3N)[C@H](O)[C@@H]1OP(=O)([O-])[O-])[C@@H](O)C(=O)NCCC(=O)NCCS
Status: approved, chemically balanced.

Enzymes curated in Swiss-Prot (4 proteins, 4 organisms):
- Homo sapiens (Human): ELOVL4, Very long chain fatty acid elongase 4 (Q9GZR5; physiological direction left-to-right; by similarity)
- Macaca fascicularis (Crab-eating macaque) (Cynomolgus monkey): ELOVL4, Very long chain fatty acid elongase 4 (Q95K73; physiological direction left-to-right; by similarity)
- Macaca mulatta (Rhesus macaque): ELOVL4, Very long chain fatty acid elongase 4 (Q3S8M4; physiological direction left-to-right; by similarity)
- Mus musculus (Mouse): Elovl4, Very long chain fatty acid elongase 4 (Q9EQC4; physiological direction left-to-right; curator inference; PMID:22199362)

Literature: PMID:22199362

These participants make up RHEA:36967: (10Z,13Z,16Z,19Z,22Z,25Z)-octacosahexaenoyl-CoA + malonyl-CoA + H(+) = 3-oxo-(12Z,15Z,18Z,21Z,24Z,27Z)-triacontahexaenoyl-CoA + CO2 + CoA
Gene Ontology function: GO:0009922 fatty acid elongase activity
Specific form of: a very-long-chain acyl-CoA + malonyl-CoA + H(+) = a very-long-chain 3-oxoacyl-CoA + CO2 + CoA (RHEA:32727)
